MNXR150275: R08453

Reaction: Deacetylcolchicine = (S)-colchicine
Not balanced or not checked.

The same reaction in each source database:
- ModelSEED rxn12099 (R08453): Deacetylcolchicine = Colchicine
